CELF4
Type: protein
Organism: Homo sapiens
Identifier: Q9BZC1
Protein name: CUGBP Elav-like family member 4

Targets:
CELF4 up-regulates Excitatory_synaptic_transmission (phenotype) (indirect). PMID 23209433
CELF4 up-regulates the quantity of TNNT2 by post transcriptional regulation (indirect). PMID 11158314